Rad23a (MGI:MGI:105126)
GO-CAM causal activity model. Organism: Mus musculus.

Annotated activities:
- Rad23a acts causally upstream of or within DNA damage response [genetic interaction: PMID 12815074]